EC 2.6.1.42: branched-chain-amino-acid transaminase

Other names: branched-chain amino acid aminotransferase; transaminase B
Class: Transferases (EC 2.-.-.-) > Transferring nitrogenous groups (EC 2.6.-.-) > Transaminases (EC 2.6.1.-)
Reaction catalysed:
- L-leucine + 2-oxoglutarate = 4-methyl-2-oxopentanoate + L-glutamate
Rhea reactions: L-leucine + 2-oxoglutarate = 4-methyl-2-oxopentanoate + L-glutamate (RHEA:18321); L-isoleucine + 2-oxoglutarate = (S)-3-methyl-2-oxopentanoate + L-glutamate (RHEA:24801); L-valine + 2-oxoglutarate = 3-methyl-2-oxobutanoate + L-glutamate (RHEA:24813)
Comments:
- Also acts on L-isoleucine and L-valine.
- Different from EC 2.6.1.66.
Cofactors recorded on its proteins: pyridoxal 5'-phosphate (59)
Pathways recorded on its proteins:
- Amino-acid biosynthesis; L-isoleucine biosynthesis; L-isoleucine from 2-oxobutanoate (43)
- Amino-acid biosynthesis; L-leucine biosynthesis; L-leucine from 3-methyl-2-oxobutanoate (43)
- Amino-acid biosynthesis; L-valine biosynthesis; L-valine from pyruvate (43)
- Amino-acid biosynthesis; L-methionine biosynthesis via salvage pathway; L-methionine from S-methyl-5-thio-alpha-D-ribose 1-phosphate (2)
- Amino-acid degradation; L-leucine degradation; 4-methyl-2-oxopentanoate from L-leucine (aminotransferase route) (1)
- Amino-acid degradation; L-valine degradation (1)

Swiss-Prot proteins (59 in 49 organisms):
- Aquifex aeolicus (strain VF5): ilvE (O67733)
- Arabidopsis thaliana (Mouse-ear cress): BCAT1 (Q93Y32), BCAT2 (Q9M439), BCAT3 (Q9M401), BCAT5 (Q9FYA6), BCAT6 (Q9LPM9)
- Archaeoglobus fulgidus (strain ATCC 49558 / DSM 4304 / JCM 9628 / NBRC 100126 / VC-16): ilvE (O29329)
- Bacillus subtilis (strain 168): ilvE (O31461), ilvK (P39576)
- Bos taurus (Bovine): BCAT2 (Q5EA40)
- Caenorhabditis elegans: bcat-1 (P54688)
- Dictyostelium discoideum (Social amoeba): bcaA (Q54N47)
- Escherichia coli (strain K12): ilvE (P0AB80)
- Escherichia coli O157:H7: ilvE (P0AB82)
- Escherichia coli O6:H1 (strain CFT073 / ATCC 700928 / UPEC): ilvE (P0AB81)
- Haemophilus influenzae (strain ATCC 51907 / DSM 11121 / KW20 / Rd): ilvE (P54689)
- Helicobacter pylori (strain ATCC 700392 / 26695) (Campylobacter pylori): ilvE (O26004)
- Helicobacter pylori (strain J99 / ATCC 700824) (Campylobacter pylori J99): ilvE (Q9ZJF1)
- Homo sapiens (Human): BCAT1 (P54687), BCAT2 (O15382)
- Humulus lupulus (European hop): BCAT1 (K7QKH1), BCAT2 (K7QHS5)
- Methanocaldococcus jannaschii (strain ATCC 43067 / DSM 2661 / JAL-1 / JCM 10045 / NBRC 100440) (Methanococcus jannaschii): ilvE (Q58414)
- Methanothermobacter thermautotrophicus (strain ATCC 29096 / DSM 1053 / JCM 10044 / NBRC 100330 / Delta H) (Methanobacterium thermoautotrophicum): ilvE (O27481)
- Monosiga brevicollis (Choanoflagellate): 37018 (A9UZ24)
- Mus musculus (Mouse): Bcat1 (P24288), Bcat2 (O35855)
- Mycobacterium leprae (strain TN): ilvE (O32954)
- Mycobacterium tuberculosis (strain ATCC 25618 / H37Rv): ilvE (P9WQ75)
- Mycobacterium tuberculosis (strain CDC 1551 / Oshkosh): ilvE (P9WQ74)
- Mycolicibacterium smegmatis (strain ATCC 700084 / mc(2)155) (Mycobacterium smegmatis): ilvE (A0R066)
- Nematostella vectensis (Starlet sea anemone): v1g246094 (A7SLW1)
- Ovis aries (Sheep): BCAT1 (Q9GKM4)
- Pongo abelii (Sumatran orangutan) (Pongo pygmaeus abelii): BCAT2 (Q5REP0)
- Pseudomonas aeruginosa (strain ATCC 15692 / DSM 22644 / CIP 104116 / JCM 14847 / LMG 12228 / 1C / PRS 101 / PAO1): ilvE (O86428)
- Rattus norvegicus (Rat): Bcat1 (P54690), Bcat2 (O35854)
- Rickettsia bellii (strain RML369-C): ilvE (Q1RIJ2)
- Rickettsia conorii (strain ATCC VR-613 / Malish 7): ilvE (Q92I26)
- Rickettsia felis (strain ATCC VR-1525 / URRWXCal2) (Rickettsia azadi): ilvE (Q4ULR3)
- Rickettsia prowazekii (strain Madrid E): ilvE (O05970)
- Rickettsia typhi (strain ATCC VR-144 / Wilmington): ilvE (Q9AKE5)
- Saccharomyces cerevisiae (strain ATCC 204508 / S288c) (Baker's yeast): BAT1 (P38891), BAT2 (P47176)
- Salmonella typhi: ilvE (P0A1A6)
- Salmonella typhimurium (strain LT2 / SGSC1412 / ATCC 700720): ilvE (P0A1A5)
- Schizosaccharomyces pombe (strain 972 / ATCC 24843) (Fission yeast): eca39 (O14370)
- Staphylococcus aureus (strain COL): ilvE (Q5HIC1)
- Staphylococcus aureus (strain MRSA252): ilvE (Q6GJB4)
- Staphylococcus aureus (strain MSSA476): ilvE (Q6GBT3)
- Staphylococcus aureus (strain MW2): ilvE (P63513)
- Staphylococcus aureus (strain Mu50 / ATCC 700699): ilvE (P63512)
- Staphylococcus aureus (strain N315): ilvE (P99138)
- Staphylococcus epidermidis (strain ATCC 12228 / FDA PCI 1200): ilvE (Q8CQ78)
- Staphylococcus epidermidis (strain ATCC 35984 / DSM 28319 / BCRC 17069 / CCUG 31568 / BM 3577 / RP62A): ilvE (Q5HRJ8)
- Streptomyces coelicolor (strain ATCC BAA-471 / A3(2) / M145): ilvE (O86505)
- Sus scrofa (Pig): BCAT2 (O19098)
- Synechocystis sp. (strain ATCC 27184 / PCC 6803 / Kazusa): ilvE (P54691)
- Thermotoga maritima (strain ATCC 43589 / DSM 3109 / JCM 10099 / NBRC 100826 / MSB8): ilvE (P74921)
